Equation: gamma-L-glutamyl-butirosin B = butirosin B + 5-oxo-L-proline
Left side:
- gamma-L-glutamyl-butirosin B [γ-L-glutamylbutirosin B(3+)]: CHEBI:65086; formula C26H51N6O15, charge 3; SMILES [NH3+]C[C@H]1O[C@H](O[C@H]2[C@H](O[C@@H]3O[C@H](CO)[C@@H](O)[C@H]3O)[C@@H](O)[C@H](NC(=O)[C@@H](O)CCNC(=O)CC[C@H]([NH3+])C(=O)[O-])C[C@@H]2[NH3+])[C@H]([NH3+])[C@@H](O)[C@@H]1O
Right side:
- butirosin B [butirosin B(4+)]: CHEBI:65085; formula C21H45N5O12, charge 4; SMILES [NH3+]CC[C@H](O)C(=O)N[C@@H]1C[C@H]([NH3+])[C@@H](O[C@H]2O[C@H](C[NH3+])[C@@H](O)[C@H](O)[C@H]2[NH3+])[C@H](O[C@@H]2O[C@H](CO)[C@@H](O)[C@H]2O)[C@H]1O
- 5-oxo-L-proline [5-oxo-L-prolinate]: CHEBI:58402; formula C5H6NO3, charge -1; SMILES O=C1CC[C@@H](C(=O)[O-])N1
Reaction SMILES (left to right): [NH3+]C[C@H]1O[C@H](O[C@H]2[C@H](O[C@@H]3O[C@H](CO)[C@@H](O)[C@H]3O)[C@@H](O)[C@H](NC(=O)[C@@H](O)CCNC(=O)CC[C@H]([NH3+])C(=O)[O-])C[C@@H]2[NH3+])[C@H]([NH3+])[C@@H](O)[C@@H]1O>>[NH3+]CC[C@H](O)C(=O)N[C@@H]1C[C@H]([NH3+])[C@@H](O[C@H]2O[C@H](C[NH3+])[C@@H](O)[C@H](O)[C@H]2[NH3+])[C@H](O[C@@H]2O[C@H](CO)[C@@H](O)[C@H]2O)[C@H]1O.O=C1CC[C@@H](C(=O)[O-])N1
Status: approved, chemically balanced.

Enzymes curated in Swiss-Prot (1 proteins, 1 organisms):
- Niallia circulans (Bacillus circulans): btrG (Q4H4F0; experimental; PMID:17462573)

Literature: PMID:17462573

Enzyme classification: EC 4.3.2.6, gamma-L-glutamyl-butirosin B gamma-glutamyl cyclotransferase
Cross-references: MetaCyc RXN-13218; KEGG R08910
Rhea entry RHEA:33995.
